Regulog: RpoN - Desulfovibrionales
Species: Desulfovibrionales
Database: RegPrecise 3
Biological process: Zinc homeostasis; Nitrogen metabolism; Motility; Metabolite transport; Intercellular adhesion; Cell wall metabolism
Regulator family: Sigma54
Regulator type: Transcription factor
Genomes: Desulfovibrio desulfuricans G20 (178 genes); Desulfovibrio vulgaris Hildenborough (266 genes); Desulfovibrio vulgaris str. Miyazaki F (223 genes); Lawsonia intracellularis PHE/MN1-00 (39 genes); Desulfovibrio piger ATCC 29098 (68 genes); Desulfohalobium retbaense DSM 5692 (70 genes); Desulfovibrio desulfuricans subsp. desulfuricans str. ATCC 27774 (106 genes); Desulfomicrobium baculatum DSM 4028 (156 genes); Desulfovibrio salexigens DSM 2638 (130 genes); Desulfovibrio magneticus RS-1 (157 genes)
Most common sites: TTTGGCACGCCCCCTGCTT, CGTGGCATGCAACTTGCTT, GCTGGCACGGGCCTTGTAT, GCTGGCCTGGCGGTTGCTG, ATGGGTACCAATCTTGCTT, ACTGGCATGAAATTGGCAA

Regulated gene orthologs, most conserved first:
- fliK (Flagellar hook-length control protein FliK): 9 of 10 genomes (Dde_1713, DVU1445, DvMF_0248, LI0568, Dret_0575, Ddes_1259, Dbac_2434, Desal_3007, DMR_13730)
- flgD (Flagellar basal-body rod modification protein FlgD): 9 of 10 genomes (Dde_1712, DVU1444, DvMF_0247, LI0567, Dret_0576, Ddes_1260, Dbac_2433, Desal_3006, DMR_13740)
- flgE (Flagellar hook protein FlgE): 9 of 10 genomes (Dde_1711, DVU0307, DvMF_0246, LI0348, Dret_0577, Ddes_2091, Dbac_2432, Desal_3005, DMR_13750)
- zraP (Zinc resistance-associated protein): 9 of 10 genomes (Dde_2819, DVU0036, DvMF_2147, DESPIG_02787, Dret_2390, Ddes_0185, Dbac_1014, Desal_0680, DMR_45210)
- flhB (Flagellar biosynthesis protein FlhB): 9 of 10 genomes (Dde_0379, DVU3233, DvMF_2015, DESPIG_00682, Dret_0587, Ddes_0332, Dbac_3472, Desal_2593, DMR_23870)
- flgF (Flagellar basal-body rod protein FlgF): 9 of 10 genomes (Dde_3159, DVU0512, DvMF_2517, LI0740, Dret_0593, Ddes_0391, Dbac_2410, Desal_1008, DMR_31570)
- flgG (Flagellar basal-body rod protein FlgG): 9 of 10 genomes (Dde_3158, DVU0513, DvMF_2518, LI0741, Dret_0594, Ddes_0392, Dbac_2409, Desal_1009, DMR_31560)
- flgA (Flagellar basal-body P-ring formation protein FlgA): 9 of 10 genomes (Dde_3157, DVU0514, DvMF_2519, LI0742, Dret_0595, Ddes_0393, Dbac_2408, Desal_1010, DMR_31550)
- flgH (Flagellar L-ring protein FlgH): 9 of 10 genomes (Dde_3156, DVU0515, DvMF_2520, LI0743, Dret_0596, Ddes_0394, Dbac_2407, Desal_1011, DMR_31540)
- flgI (Flagellar P-ring protein FlgI): 9 of 10 genomes (Dde_3155, DVU0516, DvMF_2521, LI0744, Dret_0597, Ddes_2004, Dbac_2406, Desal_1012, DMR_31530)
- flgJ (Flagellar protein FlgJ [peptidoglycan hydrolase] (EC 3.2.1.-)): 9 of 10 genomes (Dde_3154, DVU0517, DvMF_2522, LI0745, Dret_0598, Ddes_2003, Dbac_2405, Desal_1014, DMR_31520)
- flgB (Flagellar basal-body rod protein FlgB): 9 of 10 genomes (Dde_0356, DVU0316, DvMF_2284, LI0860, Dret_0653, Ddes_1576, Dbac_3026, Desal_1156, DMR_45020)
- flgC (Flagellar basal-body rod protein FlgC): 9 of 10 genomes (Dde_0355, DVU0315, DvMF_2285, LI0859, Dret_0654, Ddes_1575, Dbac_3027, Desal_1155, DMR_45030)
- fliE (Flagellar hook-basal body complex protein FliE): 9 of 10 genomes (Dde_0354, DVU0314, DvMF_2286, LI0858, Dret_0655, Ddes_1574, Dbac_3028, Desal_1154, DMR_45040)
- amt (Ammonium transporter): 8 of 10 genomes (Dde_3492, DVU1231, DvMF_0866, DESPIG_00642, Dret_0113, Ddes_1147, Dbac_3049, Desal_3066)
- DVU0518 (FlgN family protein): 8 of 10 genomes (Dde_3153, DVU0518, DvMF_2523, LI0746, Ddes_2002, Dbac_2404, Desal_1015, DMR_31510)
- flgK (flagellar hook-associated protein FlgK): 8 of 10 genomes (Dde_3152, DVU0519, DvMF_2524, LI0747, Ddes_2001, Dbac_2403, Desal_1016, DMR_31500)
- flgL (Flagellar hook-associated protein FlgL): 8 of 10 genomes (Dde_3151, DVU0520, DvMF_2525, LI0748, Ddes_2000, Dbac_2402, Desal_1017, DMR_31490)
- fliW (Flagellar assembly factor FliW): 8 of 10 genomes (Dde_3149, DVU0522, DvMF_2527, LI0749, Ddes_1998, Dbac_2400, Desal_1019, DMR_31470)
- flhA (Flagellar biosynthesis pathway, component FlhA): 8 of 10 genomes (Dde_0380, DVU3232, DvMF_2014, Dret_0588, Ddes_0331, Dbac_3471, Desal_2594, DMR_23880)
- flhF (Flagellar biosynthesis protein FlhF): 8 of 10 genomes (Dde_0381, DVU3231, DvMF_2013, Dret_0589, Ddes_0327, Dbac_3470, Desal_2595, DMR_23890)
- fleN (Flagellar synthesis regulator FleN): 8 of 10 genomes (Dde_0382, DVU3230, DvMF_2012, Dret_0590, Ddes_0326, Dbac_3469, Desal_2596, DMR_23900)
- fliA (RNA polymerase, sigma 28 subunit, FliA/WhiG): 8 of 10 genomes (Dde_0383, DVU3229, DvMF_2011, Dret_0591, Ddes_0325, Dbac_3468, Desal_2597, DMR_23910)
- fliL (Flagellar biosynthesis protein FliL): 8 of 10 genomes (Dde_0385, DVU0047, DvMF_2009, Dret_0580, Ddes_0323, Dbac_3466, Desal_2599, DMR_23930)
- fliJ (Flagellar biosynthesis chaperone FliJ): 8 of 10 genomes (Dde_2705, DVU0913, DvMF_1393, LI1060, Dret_0573, Ddes_0698, Dbac_2249, DMR_42100)
- flbB (Flagellar protein FlbB): 8 of 10 genomes (Dde_2706, DVU0912, DvMF_1394, LI1061, Dret_0574, Ddes_0697, Dbac_2250, DMR_42090)
- fliR (Flagellar biosynthesis protein FliR): 8 of 10 genomes (Dde_0378, DVU3234, DvMF_2016, Dret_0586, Ddes_0193, Dbac_3473, Desal_2592, DMR_23860)
- fliF (Flagellar M-ring protein FliF): 8 of 10 genomes (Dde_0353, DVU0313, LI0857, Dret_0569, Ddes_1573, Dbac_3029, Desal_1153, DMR_45050)
- fliG (Flagellar motor switch protein FliG): 8 of 10 genomes (Dde_0352, DVU0312, LI0856, Dret_0570, Ddes_1571, Dbac_3030, Desal_1152, DMR_45060)
- fliH (Flagellar assembly protein FliH): 8 of 10 genomes (Dde_0351, DVU0311, LI0855, Dret_0571, Ddes_1570, Dbac_3031, Desal_1151, DMR_45070)
- fliI (flagellar protein export ATPase FliI): 8 of 10 genomes (Dde_0350, DVU0310, LI0854, Dret_0572, Ddes_1569, Dbac_3032, Desal_1150, DMR_45080)
- fliD (Flagellar hook-associated protein FliD): 8 of 10 genomes (Dde_1120, DVU0863, DvMF_2912, LI0211, Ddes_0530, Dbac_2386, Desal_1249, DMR_03980)
- fliS (Flagellin-specific chaperone FliS): 8 of 10 genomes (Dde_1119, DVU0862, DvMF_2911, LI0210, Ddes_0529, Dbac_2387, Desal_1248, DMR_03970)
- glcD (Glycolate dehydrogenase (EC 1.1.99.14), subunit GlcD): 7 of 10 genomes (Dde_3239, DVU3027, DvMF_1862, DESPIG_02393, Dret_1038, Dbac_1046, DMR_20060)
- glcF (Glycolate dehydrogenase (EC 1.1.99.14), iron-sulfur subunit GlcF): 7 of 10 genomes (Dde_3240, DVU3028, DvMF_1863, DESPIG_02394, Dret_1037, Dbac_1047, DMR_20050)
- lldG (L-lactate dehydrogenase, hypothetical protein subunit LldG): 7 of 10 genomes (Dde_3244, DVU3032, DvMF_1867, DESPIG_02395, Dret_1032, Dbac_1728, DMR_20010)
- lldEF (L-lactate dehydrogenase, Fe-S oxidoreductase subunit LldE / L-lactate dehydrogenase, Iron-sulfur cluster-binding subunit LldF): 7 of 10 genomes (Dde_3245, DVU3033, DvMF_1868, DESPIG_02396, Dret_1031, Dbac_1729, DMR_20000)
- glnB (Nitrogen regulatory protein P-II): 7 of 10 genomes (Dde_3493, DvMF_0865, DESPIG_00641, Dret_0112, Ddes_1148, Dbac_3050, Desal_3067)
- csrA (carbon storage regulator, CsrA): 7 of 10 genomes (Dde_3150, DVU0521, DvMF_2526, Ddes_1999, Dbac_2401, Desal_1018, DMR_31480)
- cheY (Chemotaxis regulator - transmits chemoreceptor signals to flagelllar motor components CheY): 7 of 10 genomes (Dde_0384, DVU3228, DvMF_2010, Ddes_0324, Dbac_3467, Desal_2598, DMR_23920)
- lpxC (UDP-3-O-[3-hydroxymyristoyl] N-acetylglucosamine deacetylase (EC 3.5.1.-)): 7 of 10 genomes (Dde_2986, DVU2917, DvMF_1446, LI0627, Dret_2081, Dbac_2789, Desal_2604)
- truA (tRNA pseudouridine synthase A (EC 4.2.1.70)): 7 of 10 genomes (Dde_2707, DVU0911, DvMF_1395, LI1062, Ddes_0696, Dbac_2251, DMR_42080)
- ald (Alanine dehydrogenase (EC 1.4.1.1)): 7 of 10 genomes (Dde_1553, DVU0571, DvMF_2154, Dret_1485, Dbac_3071, Desal_3303, DMR_45640)
- fliM (Flagellar motor switch protein FliM): 7 of 10 genomes (Dde_2708, DVU0910, DvMF_1396, DESPIG_02462, Dret_0581, Ddes_1836, DMR_22580)
- adh (alcohol dehydrogenase, iron-containing( EC:1.1.1.1 )): 6 of 10 genomes (Dde_3523, DVU2405, DvMF_0321, Dret_0199, Dbac_3326, Desal_0284)
- zraS (Sensor protein of sigma-54-dependent two-component system): 6 of 10 genomes (Dde_0110, DVU3382, DvMF_2148, Ddes_0186, Dbac_1016, DMR_19620)
- zraR (Two component, sigma54 specific, transcriptional regulator, Fis family): 6 of 10 genomes (Dde_0109, DVU3381, DvMF_2149, Ddes_0187, Dbac_1017, DMR_19630)
- por (Pyruvate-flavodoxin oxidoreductase (EC 1.2.7.-)): 6 of 10 genomes (Dde_3237, DVU3025, DvMF_1860, Dret_1036, Dbac_1044, DMR_20070)
- DVU2108 (Dinitrogenase iron-molybdenum cofactor biosynthesis protein): 6 of 10 genomes (Dde_3198, DVU2108, Dret_0445, Ddes_1867, Desal_0621, DMR_11260)
- pspB (phage shock protein B): 5 of 10 genomes (Dde_3225, DVU2987, DvMF_1800, Dbac_1224, DMR_38320)
- pspA (Phage shock protein A): 5 of 10 genomes (Dde_3226, DVU2988, DvMF_1799, Dbac_1225, DMR_38330)
- lldP (L-lactate permease): 5 of 10 genomes (Dde_3238, DVU2451, DvMF_1861, Dret_1039, Dbac_1045)
- pta (Phosphate acetyltransferase (EC 2.3.1.8)): 5 of 10 genomes (Dde_3241, DVU3029, DvMF_1864, Dret_1035, Dbac_1048)
- ackA (Acetate kinase (EC 2.7.2.1)): 5 of 10 genomes (Dde_3242, DVU3030, DvMF_1865, Dret_1034, Dbac_1049)
- DVU3031 (BioD-like N-terminal domain of phosphotransacetylase): 5 of 10 genomes (Dde_3243, DVU3031, DvMF_1866, Dret_1033, DMR_20030)
- glnN (Glutamine synthetase type III, GlnN (EC 6.3.1.2)): 5 of 10 genomes (Dde_0102, DVU1258, DvMF_1590, Dbac_1496, Desal_2290)
- glnD (Probable [Protein-PII] uridylyltransferase): 5 of 10 genomes (Dde_2309, DVU1233, DvMF_0864, Dret_2269, Desal_3436)
- mrp (Cytosolic Fe-S cluster assembling factor NBP35): 5 of 10 genomes (Dde_3202, DVU2109, Dbac_2300, Desal_0620, DMR_11280)
- flaB1 (Flagellin (flaB1)): 5 of 10 genomes (Dde_1709, DVU1441, DvMF_0244, Dbac_2430, Desal_3004)
- nifH (Nitrogenase (molybdenum-iron) reductase and maturation protein NifH): 5 of 10 genomes (DVUA0015, DvMF_2613, Dbac_0834, Desal_0447, DMR_20560)
- glnB-3 (Nitrogen regulatory protein P-II): 5 of 10 genomes (DVUA0014, DvMF_2614, Dbac_0835, Desal_0446, DMR_20550)
- glnB-2 (Nitrogen regulatory protein P-II): 5 of 10 genomes (DVUA0013, DvMF_2615, Dbac_0836, Desal_0445, DMR_20540)
- nifD (Nitrogenase (molybdenum-iron) alpha chain (EC 1.18.6.1)): 5 of 10 genomes (DVUA0012, DvMF_2616, Dbac_0837, Desal_0444, DMR_20530)
- nifK (Nitrogenase (molybdenum-iron) beta chain (EC 1.18.6.1)): 5 of 10 genomes (DVUA0011, DvMF_2617, Dbac_0838, Desal_0443, DMR_20520)
- nifE (Nitrogenase FeMo-cofactor scaffold and assembly protein NifE): 5 of 10 genomes (DVUA0009, DvMF_2620, Dbac_0841, Desal_0439, DMR_17520)
- nifN (Nitrogenase FeMo-cofactor scaffold and assembly protein NifN): 5 of 10 genomes (DVUA0008, DvMF_2621, Dbac_0842, Desal_0438, DMR_17510)
- nifB (Nitrogenase FeMo-cofactor synthesis FeS core scaffold and assembly protein NifB): 5 of 10 genomes (DVUA0007, DvMF_2622, Dbac_0843, Desal_0437, DMR_17500)
- exeA (Secretion ATPase, PEP-CTERM locus subfamily): 4 of 10 genomes (Dde_0833, DVUA0041, DvMF_0686, Dbac_2219)
- dtcP (TRAP-type C4-dicarboxylate transport system, periplasmic component): 4 of 10 genomes (Dde_1275, DVU2822, DvMF_1932, Dbac_1588)
- dctM (TRAP dicarboxylate transporter, DctM subunit): 4 of 10 genomes (Dde_1274, DVU2823, DvMF_1931, Dbac_1589)
- hdrC (CoB--CoM heterodisulfide reductase subunit C (EC 1.8.98.1)): 4 of 10 genomes (Dde_3524, DVU2404, Dret_0198, Dbac_0848)
- hdrB (CoB--CoM heterodisulfide reductase subunit B (EC 1.8.98.1)): 4 of 10 genomes (Dde_3525, DVU2403, Dret_0197, Dbac_0849)
- hdrA (CoB--CoM heterodisulfide reductase subunit A (EC 1.8.98.1)): 4 of 10 genomes (Dde_3526, DVU2402, Dret_0196, Dbac_0850)
- pspC (Phage shock protein C): 4 of 10 genomes (Dde_3224, DVU2986, DvMF_1801, Dbac_1223)
- nudF (ADP-ribose pyrophosphatase (EC 3.6.1.13)): 4 of 10 genomes (Dde_2287, DESPIG_01518, Ddes_0750, Desal_2793)
- mltC (Membrane-bound lytic murein transglycosylase C precursor (EC 3.2.1.-)): 4 of 10 genomes (Dde_1786, DVU1536, DvMF_0177, Ddes_2079)
- fliN (Flagellar motor switch protein FliN): 4 of 10 genomes (Dde_3585, DVU0046, Dret_0582, Ddes_0375)
- fliP (Flagellar biosynthesis protein FliP): 4 of 10 genomes (Dde_3583, DVU0044, Dret_0584, Ddes_0377)
- fliQ (Flagellar biosynthesis protein FliQ): 4 of 10 genomes (Dde_3582, DVU0043, Dret_0585, Ddes_0378)
- nifV (Pyruvate carboxyltransferase): 4 of 10 genomes (DVUA0016, DvMF_2612, Dbac_0833, Desal_0448)
- nifA-2 (transcriptional regulator, NifA subfamily, Fis Family): 4 of 10 genomes (DVUA0143, DvMF_2528, Dbac_0594, Desal_0518)
- nrfH (Cytochrome c nitrite reductase, small subunit NrfH): 4 of 10 genomes (DVU0624, DvMF_1491, DESPIG_01831, Ddes_0082)
- nrfA (Cytochrome c nitrite reductase, catalytic subunit NrfA): 4 of 10 genomes (DVU0625, DvMF_1490, DESPIG_01830, Ddes_0081)
- fliC (Flagellin protein FlaA): 4 of 10 genomes (LI0570, Ddes_1028, Dbac_2385, DMR_13760)
- hdrD (CoB--CoM heterodisulfide reductase subunit D (EC 1.8.98.1)): 3 of 10 genomes (Dde_3527, Dret_0195, Dbac_0851)
- cpaC (Pilus assembly protein CpaC (cpaC)): 3 of 10 genomes (Dde_2360, DVU2119, DMR_33850)
- cpaF (Type II/IV secretion system ATP hydrolase TadA/VirB11/CpaF, TadA subfamily): 3 of 10 genomes (Dde_2363, DVU2122, DMR_33820)
- fliO (Flagellar biosynthesis protein FliO): 3 of 10 genomes (Dde_3584, Dret_0583, Ddes_0376)
- escJ (Type III secretion bridge between inner and outermembrane lipoprotein (YscJ,HrcJ,EscJ, PscJ)): 3 of 10 genomes (DVUA0117, DvMF_2432, DESPIG_00703)
- sctL (type III secretion protein, YopL family putative type III secretion protein): 3 of 10 genomes (DVUA0118, DvMF_2434, DESPIG_00705)
- gspE (Type IV fimbrial assembly, ATPase PilB): 3 of 10 genomes (DVU1272, DvMF_1028, DMR_06760)
- pflA (Pyruvate formate-lyase activating enzyme (EC 1.97.1.4)): 3 of 10 genomes (DVU2271, DESPIG_02143, Desal_3529)
- sycN (Type III secretion chaperone SycN): 3 of 10 genomes (DVUA0105, DvMF_2418, DESPIG_00688)
- sctV (Type III secretion inner membrane channel protein (LcrD,HrcV,EscV,SsaV)): 3 of 10 genomes (DVUA0104, DvMF_2415, DESPIG_00685)
- DvMF_2618 (Nitrogenase FeMo-cofactor synthesis FeS core scaffold and assembly protein NifB): 3 of 10 genomes (DvMF_2618, Dbac_0839, Desal_0442)
- pss (Exopolysaccharide production protein Pss (pss)): 2 of 10 genomes (Dde_0829, DvMF_0690)
- frdC (Fumarate reductase cytochrome b subunit): 2 of 10 genomes (Dde_1258, DMR_34270)
- frdA (Fumarate reductase flavoprotein subunit (EC 1.3.99.1)): 2 of 10 genomes (Dde_1257, DMR_34280)
- frdB (Fumarate reductase iron-sulfur subunit): 2 of 10 genomes (Dde_1256, DMR_34290)
- fumA (Fumarate hydratase class I, aerobic (EC 4.2.1.2) ## subunit A): 2 of 10 genomes (Dde_1255, DMR_34300)
- ttdB (Fumarate hydratase class I, aerobic (EC 4.2.1.2) ## subunit B): 2 of 10 genomes (Dde_1254, DMR_34310)
- sfcA (Malate dehydrogenase (oxaloacetate- decarboxylating) (NADP(+))): 2 of 10 genomes (Dde_1253, DMR_34340)
- hydH (PAS/PAC sensor signal transduction histidine kinase): 2 of 10 genomes (Dde_1684, DVU1418)
- atoC (two component, sigma54 specific, transcriptional regulator, Fis family): 2 of 10 genomes (Dde_1685, DVU1419)
- glgA (Glycogen synthase, ADP-glucose transglucosylase (EC 2.4.1.21)): 2 of 10 genomes (Dde_2286, Desal_2792)
- glgB (1,4-alpha-glucan (glycogen) branching enzyme, GH-13-type (EC 2.4.1.18)): 2 of 10 genomes (Dde_2285, Desal_2791)
- cckA (Signal transduction histidine kinase): 2 of 10 genomes (Dde_0696, DVU2129)
- flaB3 (Flagellin protein FlaA): 2 of 10 genomes (Dde_1501, Ddes_2282)
- cpaB (Flp pilus assembly protein CpaB): 2 of 10 genomes (Dde_2359, DMR_33860)
- motA (Flagellar motor rotation protein MotA): 2 of 10 genomes (Dde_3589, Dret_0578)
- motB (Flagellar motor rotation protein MotB): 2 of 10 genomes (Dde_3588, Dret_0579)
- cheW-3 (chemotaxis protein CheW): 2 of 10 genomes (DVU1961, DvMF_0620)
- cheA-2 (Signal transduction histidine kinase CheA (EC 2.7.3.-)): 2 of 10 genomes (DVU1960, DvMF_0619)
- rsbW (putative anti-sigma regulatory factor, serine/threonine protein kinase): 2 of 10 genomes (DVUA0124, DvMF_2441)
- kdpF (K+-transporting ATPase, F subunit): 2 of 10 genomes (DVU3339.1, DvMF_2578)
- kdpB (Potassium-transporting ATPase B chain (EC 3.6.3.12) (TC 3.A.3.7.1)): 2 of 10 genomes (DVU3338, DvMF_2576)
- kdpC (Potassium-transporting ATPase C chain (EC 3.6.3.12) (TC 3.A.3.7.1)): 2 of 10 genomes (DVU3337, DvMF_2575)
- kdpD (Osmosensitive K+ channel histidine kinase KdpD (EC 2.7.3.-)): 2 of 10 genomes (DVU3336, DvMF_2574)
- yscC (Type III secretion outermembrane pore forming protein (YscC,MxiD,HrcC, InvG)): 2 of 10 genomes (DvMF_2426, DESPIG_00697)
- invX (Type III secretion inner membrane protein (YscS,homologous to flagellar export components)): 2 of 10 genomes (DvMF_2414, DESPIG_00684)
- escT (Type III secretion inner membrane protein (YscT,HrcT,SpaR,EscT,EpaR1,homologous to flagellar export components)): 2 of 10 genomes (DvMF_2413, DESPIG_00683)
- flrC (sigma54 specific transcriptional regulator, Fis family): 2 of 10 genomes (DvMF_2411, DESPIG_00681)
- nadE (NAD synthetase (EC 6.3.1.5) / Glutamine amidotransferase chain of NAD synthetase): 2 of 10 genomes (DESPIG_01520, Ddes_0752)
- fhcC (Periplasmic [Fe] hydrogenase large subunit (EC 1.12.7.2)): 2 of 10 genomes (Desal_0363, DMR_43510)
- fhcD (Fe-S-cluster-containing hydrogenase components 2): 2 of 10 genomes (Desal_0364, DMR_43500)
- cpaA (Type IV prepilin peptidase TadV/CpaA): 1 of 10 genomes (Dde_2358)
- era (GTP-binding protein Era): 1 of 10 genomes (Dde_3591)
- motB-2 (Flagellar motor rotation protein MotB): 1 of 10 genomes (Dde_3587)
- DVU3302 (hypothetical protein): 1 of 10 genomes (DVU3302)
- ntrC (putative sigma54 specific transcriptional regulator): 1 of 10 genomes (DVU2960)
- amiE (Formamidase amiF (EC 3.5.1.49)): 1 of 10 genomes (DVU1164)
- b1670 (Cytochrome B561): 1 of 10 genomes (DVU3145)
- DVU3004 (radical SAM domain protein): 1 of 10 genomes (DVU3004)
- rfbE (aminotransferase, DegT/DnrJ/EryC1/StrS family): 1 of 10 genomes (DVU3005)
- spsF (acylneuraminate cytidylyltransferase family protein): 1 of 10 genomes (DVU3006)
- lpsC (UDP-4-amino-4-deoxy-L-arabinose--oxoglutarate aminotransferase (EC 2.6.1.-)): 1 of 10 genomes (DVU3010)
- b0983 (polysaccharide export protein, PEP-CTERM sytem-associated): 1 of 10 genomes (DVUA0038)
- DORF39640 (Flp pilus assembly protein, pilin Flp): 1 of 10 genomes (DORF39640)
- DVUA203 (hypothetical protein): 1 of 10 genomes (DVUA203)
- DVUA201 (DVUA0111.1) (Tir chaperone family protein): 1 of 10 genomes (DVUA201)
- DORF2111: 1 of 10 genomes (DORF2111)
- DVUA200: 1 of 10 genomes (DVUA200)
- sctN (Type III secretion cytoplasmic ATP synthase (EC 3.6.3.14, YscN,SpaL,MxiB,HrcN,EscN)): 1 of 10 genomes (DVUA0119)
- DVUA0119.1: 1 of 10 genomes (DVUA0119.1)
- yscR (Type III secretion inner membrane protein (YscR,SpaR,HrcR,EscR,homologous to flagellar export components)): 1 of 10 genomes (DVUA0122)
- slt (transglycosylase, SLT family): 1 of 10 genomes (DVUA0125)
- glnB-1 (Nitrogen regulatory protein P-II): 1 of 10 genomes (DVU1232)
- kdpA (Potassium-transporting ATPase A chain (EC 3.6.3.12) (TC 3.A.3.7.1)): 1 of 10 genomes (DVU3339)
- DVU4015 (Type IV pilin PilA): 1 of 10 genomes (DVU4015)
- pilT-1 (Twitching motility protein PilT): 1 of 10 genomes (DVU1270)
- DORF10279 (hypothetical protein): 1 of 10 genomes (DORF10279)
- cheYI (response regulator receiver protein): 1 of 10 genomes (DVU0140)
- DORF831 (hypothetical protein): 1 of 10 genomes (DORF831)
- DVUA0104.1 (Chaperone protein YscY (Yop proteins translocation protein Y)): 1 of 10 genomes (DVUA0104.1)
- DVU4010: 1 of 10 genomes (DVU4010)
- DVU2107 (hypothetical protein): 1 of 10 genomes (DVU2107)
- dctA (C4-dicarboxylic acid transport protein): 1 of 10 genomes (DMR_34260)
- gltD (glutamate synthase small subunit): 1 of 10 genomes (DMR_34330)
- dcu (anaerobic C4-dicarboxylate transporter): 1 of 10 genomes (DMR_05720)
- rmlB (putative dTDP-glucose 4,6-dehydratase): 1 of 10 genomes (DMR_40340)
